Alanine and Aspartate Metabolism in Cricetulus griseus
Subsystem of iCHOv1_DG44, a genome-scale metabolic model of Cricetulus griseus. It holds 7 reactions and 9 genes.
The model file names no subsystems; reactions are grouped by the subsystem or pathway that their identifiers have in BiGG, VMH, KEGG or MetaCyc, so a group may be only a fragment of its pathway.

1. Alanine---glyoxylate aminotransferase, EC 2.6.1.44
   L-Alanine + Glyoxylate -> Glycine + Pyruvate  (mitochondria)
   Genes: Agxt2 or Etnppl

2. D-aspartate oxidase, peroxisomal, EC 1.4.3.1, 1.4.3.15
   D-Aspartate + H2O + O2 -> Hydrogen peroxide + Ammonium + Oxaloacetate  (peroxisome/glyoxysome)
   Genes: Ddo

3. Alanine---glyoxylate aminotransferase, glyoxysome, EC 2.6.1.44
   L-Alanine + Glyoxylate -> Glycine + Pyruvate  (peroxisome/glyoxysome)
   Genes: Agxt

4. Aspartate transaminase, EC 2.6.1.1
   2-Oxoglutarate + L-Aspartate <-> L-Glutamate + Oxaloacetate  (mitochondria)
   Genes: Got2

5. L-asparaginase, EC 3.5.1.38, 3.5.5.4, 3.5.1.1
   L-Asparagine + H2O -> L-Aspartate + Ammonium  (cytosol)
   Genes: Asrgl1

6. Aspartate transaminase, EC 2.6.1.1
   2-Oxoglutarate + L-Aspartate <-> L-Glutamate + Oxaloacetate  (cytosol)
   Genes: Got1 or Got1l1

7. Asparagine synthase (glutamine-hydrolysing), EC 6.3.5.4
   L-Aspartate + ATP + L-Glutamine + H2O -> AMP + L-Asparagine + L-Glutamate + H+ + Diphosphate  (cytosol)
   Genes: Asns